Organism: Mus musculus

Ligands in cell-cell communication lists:
1. Ptpn6 (Tyrosine-protein phosphatase non-receptor type 6): listed by LIANA mouse consensus

Receptor: Cd300lf
Protein name: CMRF35-like molecule 1